Transport, Inner Membrane in Escherichia coli BW2952 (part 2 of 2)
Subsystem of iBWG_1329, a genome-scale metabolic model of Escherichia coli BW2952. It holds 333 reactions and 239 genes.

174. L-alanyl-D-glutamate transport in via proton symport (periplasm) (LALADGLUtpp)
   L-alanine-D-glutamate [periplasm] + H+ [periplasm] => L-alanine-D-glutamate [cytosol] + H+ [cytosol]
   Genes: BWG_RS08015 or tppB or BWG_RS21290 or BWG_RS03200

175. Maltohexaose transport via ABC system (periplasm) (MALTHXabcpp)
   ATP [cytosol] + H2O [cytosol] + Maltohexaose [periplasm] => ADP [cytosol] + H+ [cytosol] + Maltohexaose [cytosol] + Phosphate [cytosol]
   Genes: BWG_RS20770 and malF and malG and BWG_RS20780

176. L-alanyl-L-glutamate transport in via proton symport (periplasm) (LALALGLUtpp)
   L-alanine-L-glutamate [periplasm] + H+ [periplasm] => L-alanine-L-glutamate [cytosol] + H+ [cytosol]
   Genes: BWG_RS08015 or tppB or BWG_RS21290 or BWG_RS03200

177. L-leucine transport via ABC system (periplasm) (LEUabcpp)
   ATP [cytosol] + H2O [cytosol] + L-Leucine [periplasm] => ADP [cytosol] + H+ [cytosol] + L-Leucine [cytosol] + Phosphate [cytosol]
   Genes: (livF and BWG_RS17350 and BWG_RS17360 and BWG_RS17380 and BWG_RS17355) or (livF and BWG_RS17350 and BWG_RS17360 and BWG_RS17365 and BWG_RS17355)

178. Maltopentaose transport via ABC system (periplasm) (MALTPTabcpp)
   ATP [cytosol] + H2O [cytosol] + Maltopentaose [periplasm] => ADP [cytosol] + H+ [cytosol] + Maltopentaose [cytosol] + Phosphate [cytosol]
   Genes: BWG_RS20770 and malF and malG and BWG_RS20780

179. Maltotriose transport via ABC system (periplasm) (MALTTRabcpp), EC 3.6.3
   ATP [cytosol] + H2O [cytosol] + Maltotriose [periplasm] => ADP [cytosol] + H+ [cytosol] + Maltotriose [cytosol] + Phosphate [cytosol]
   Genes: BWG_RS20770 and malF and malG and BWG_RS20780

180. Maltotetraose transport via ABC system (periplasm) (MALTTTRabcpp), EC 3.6.3
   ATP [cytosol] + H2O [cytosol] + Maltotetraose [periplasm] => ADP [cytosol] + H+ [cytosol] + Maltotetraose [cytosol] + Phosphate [cytosol]
   Genes: BWG_RS20770 and malF and malG and BWG_RS20780

181. D-mannose transport via PEP:Pyr PTS (periplasm) (MANptspp)
   D-Mannose [periplasm] + Phosphoenolpyruvate [cytosol] => D-Mannose 6-phosphate [cytosol] + Pyruvate [cytosol]
   Genes: BWG_RS08970 and BWG_RS08975 and BWG_RS08980 and BWG_RS12040 and BWG_RS12045

182. D-Malate transport via proton symport (2 H) (periplasm) (MALDt2_2pp)
   2 H+ [periplasm] + D-Malate [periplasm] => 2 H+ [cytosol] + D-Malate [cytosol]
   Genes: BWG_RS17755

183. Mannose-6-phosphate transport via phosphate antiport (periplasm) (MAN6Pt6_2pp)
   D-Mannose 6-phosphate [periplasm] + 2 Phosphate [cytosol] => D-Mannose 6-phosphate [cytosol] + 2 Phosphate [periplasm]
   Genes: BWG_RS18510

184. Methanol reversible transport via diffusion (periplasm) (MEOHtrpp)
   Methanol [periplasm] <=> Methanol [cytosol]
   Genes: none (spontaneous)

185. Maltose transport via PEP:Pyr PTS (periplasm) (MALTptspp)
   Maltose [periplasm] + Phosphoenolpyruvate [cytosol] => Maltose 6'-phosphate [cytosol] + Pyruvate [cytosol]
   Genes: BWG_RS12050 and BWG_RS07940 and BWG_RS12040 and BWG_RS12045

186. L-methionine S-oxide transport via ABC system (periplasm) (METSOX1abcpp)
   ATP [cytosol] + H2O [cytosol] + L-Methionine Sulfoxide [periplasm] => ADP [cytosol] + H+ [cytosol] + L-Methionine Sulfoxide [cytosol] + Phosphate [cytosol]

187. L-methionine R-oxide transport via ABC system (periplasm) (METSOX2abcpp)
   ATP [cytosol] + H2O [cytosol] + L-methionine-R-sulfoxide [periplasm] => ADP [cytosol] + H+ [cytosol] + L-methionine-R-sulfoxide [cytosol] + Phosphate [cytosol]

188. 2-O-alpha-mannosyl-D-glycerate transport via PEP:Pyr PTS (periplasm) (MANGLYCptspp)
   2(alpha-D-Mannosyl)-D-glycerate [periplasm] + Phosphoenolpyruvate [cytosol] => 2(alpha-D-Mannosyl-6-phosphate)-D-glycerate [cytosol] + Pyruvate [cytosol]
   Genes: BWG_RS03315 and BWG_RS12040 and BWG_RS12045

189. D-methionine transport via ABC system (periplasm) (METDabcpp)
   ATP [cytosol] + H2O [cytosol] + D-Methionine [periplasm] => ADP [cytosol] + H+ [cytosol] + D-Methionine [cytosol] + Phosphate [cytosol]
   Genes: BWG_RS01005 and BWG_RS01010 and metQ

190. Nicotinic acid uptake (periplasm) (NACtpp)
   Nicotinate [periplasm] => Nicotinate [cytosol]

191. L-methionine transport via ABC system (periplasm) (METabcpp)
   ATP [cytosol] + H2O [cytosol] + L-Methionine [periplasm] => ADP [cytosol] + H+ [cytosol] + L-Methionine [cytosol] + Phosphate [cytosol]
   Genes: BWG_RS01005 and BWG_RS01010 and metQ

192. NMN transport via NMN glycohydrolase (periplasm) (NMNt7pp), EC 3.2.2.14
   H2O [cytosol] + NMN [periplasm] => H+ [cytosol] + Nicotinamide [cytosol] + Alpha-D-Ribose 5-phosphate [cytosol]

193. NMN permease (periplasm) (NMNPtpp)
   NMN [periplasm] => NMN [cytosol]
   Genes: BWG_RS03430

194. Mannitol transport via PEP:Pyr PTS (periplasm) (MNLptspp)
   D-Mannitol [periplasm] + Phosphoenolpyruvate [cytosol] => D-Mannitol 1-phosphate [cytosol] + Pyruvate [cytosol]
   Genes: BWG_RS22850 and BWG_RS12040 and BWG_RS12045

195. Manganese (Mn+2) transport in via proton symport (periplasm) (MNt2pp)
   H+ [periplasm] + Manganese [periplasm] => H+ [cytosol] + Manganese [cytosol]
   Genes: BWG_RS11915

196. Phenylacetaldehyde reversible transport via proton symport (periplasm) (PACALDt2rpp)
   H+ [periplasm] + Phenylacetaldehyde [periplasm] <=> H+ [cytosol] + Phenylacetaldehyde [cytosol]

197. Methanesulfonate transport via ABC system (periplasm) (MSO3abcpp)
   ATP [cytosol] + H2O [cytosol] + Methanesulfonate [periplasm] => ADP [cytosol] + H+ [cytosol] + Methanesulfonate [cytosol] + Phosphate [cytosol]
   Genes: BWG_RS04390 and BWG_RS04375 and ssuC

198. Orotate transport via proton symport (2 H) (periplasm) (OROTt2_2pp)
   2 H+ [periplasm] + Orotate [periplasm] => 2 H+ [cytosol] + Orotate [cytosol]
   Genes: BWG_RS17755

199. Phosphatidate transport via ABC system (n-C12:0, periplasm) (PA120abcpp)
   ATP [cytosol] + H2O [cytosol] + 1,2-didodecanoyl-sn-glycerol 3-phosphate [cytosol] => ADP [cytosol] + H+ [cytosol] + 1,2-didodecanoyl-sn-glycerol 3-phosphate [periplasm] + Phosphate [cytosol]
   Genes: BWG_RS04275

200. Phosphatidate transport via ABC system (n-C14:0, periplasm) (PA140abcpp)
   ATP [cytosol] + H2O [cytosol] + 1,2-ditetradecanoyl-sn-glycerol 3-phosphate [cytosol] => ADP [cytosol] + H+ [cytosol] + 1,2-ditetradecanoyl-sn-glycerol 3-phosphate [periplasm] + Phosphate [cytosol]
   Genes: BWG_RS04275

201. Phosphatidate transport via ABC system (n-C14:1, periplasm) (PA141abcpp)
   ATP [cytosol] + H2O [cytosol] + 1,2-ditetradec-7-enoyl-sn-glycerol 3-phosphate [cytosol] => ADP [cytosol] + H+ [cytosol] + 1,2-ditetradec-7-enoyl-sn-glycerol 3-phosphate [periplasm] + Phosphate [cytosol]
   Genes: BWG_RS04275

202. Phosphatidate transport via ABC system (n-C16:0, periplasm) (PA160abcpp)
   ATP [cytosol] + H2O [cytosol] + 1,2-dihexadecanoyl-sn-glycerol 3-phosphate [cytosol] => ADP [cytosol] + H+ [cytosol] + 1,2-dihexadecanoyl-sn-glycerol 3-phosphate [periplasm] + Phosphate [cytosol]
   Genes: BWG_RS04275

203. Phosphatidylethanolamine transport via ABC system (n-C12:0, periplasm) (PE120abcpp)
   ATP [cytosol] + H2O [cytosol] + Phosphatidylethanolamine (didodecanoyl, n-C12:0) [cytosol] => ADP [cytosol] + H+ [cytosol] + Phosphatidylethanolamine (didodecanoyl, n-C12:0) [periplasm] + Phosphate [cytosol]
   Genes: BWG_RS04275

204. L-phenylalanine reversible transport via proton symport (periplasm) (PHEt2rpp)
   H+ [periplasm] + L-Phenylalanine [periplasm] <=> H+ [cytosol] + L-Phenylalanine [cytosol]
   Genes: BWG_RS07180 or BWG_RS00570 or BWG_RS02515

205. Protoheme transport via ABC system (periplasm) (PHEMEabcpp), EC 3.6.3.41
   ATP [cytosol] + H2O [cytosol] + Protoheme [cytosol] => ADP [cytosol] + H+ [cytosol] + Protoheme [periplasm] + Phosphate [cytosol]
   Genes: BWG_RS10920 and BWG_RS10915 and BWG_RS10910 and BWG_RS10905 and BWG_RS10900

206. Propanal transport via channel (periplasm) (PPALtpp)
   Propanal [cytosol] <=> Propanal [periplasm]

207. L-Prolinylglycine (Pro-Gly) transport via ABC system (periplasm) (PROGLYabcpp)
   ATP [cytosol] + H2O [cytosol] + L-Prolinylglycine [periplasm] => ADP [cytosol] + H+ [cytosol] + Phosphate [cytosol] + L-Prolinylglycine [cytosol]
   Genes: BWG_RS17850 and BWG_RS17840 and BWG_RS17835 and BWG_RS17830 and BWG_RS17825

208. L-proline reversible transport via proton symport (periplasm) (PROt2rpp)
   H+ [periplasm] + L-Proline [periplasm] <=> H+ [cytosol] + L-Proline [cytosol]
   Genes: BWG_RS21175

209. Pantothenate sodium symporter (periplasm) (PNTOt4pp)
   Sodium [periplasm] + (R)-Pantothenate [periplasm] => Sodium [cytosol] + (R)-Pantothenate [cytosol]
   Genes: BWG_RS16350

210. Psicoselysine transport via proton symport (periplasm) (PSCLYSt2pp)
   H+ [periplasm] + Psicoselysine [periplasm] => H+ [cytosol] + Psicoselysine [cytosol]
   Genes: frlA

211. Pyridoxamine import (PYDAMtpp)
   Pyridoxamine [periplasm] => Pyridoxamine [cytosol]

212. Pyridoxine import (PYDXNtpp)
   Pyridoxine [periplasm] => Pyridoxine [cytosol]

213. L-proline transport via ABC system (periplasm) (PROabcpp)
   ATP [cytosol] + H2O [cytosol] + L-Proline [periplasm] => ADP [cytosol] + H+ [cytosol] + Phosphate [cytosol] + L-Proline [cytosol]
   Genes: BWG_RS13375 and BWG_RS13380 and BWG_RS13385

214. Pyridoxal import (PYDXtpp)
   Pyridoxal [periplasm] => Pyridoxal [cytosol]

215. Na+/Propionate symporter (periplasm) (PPAt4pp)
   Sodium [periplasm] + Propionate (n-C3:0) [periplasm] => Sodium [cytosol] + Propionate (n-C3:0) [cytosol]
   Genes: BWG_RS04820

216. Quinate transport (periplasm) (QUIN2tpp)
   Quinate [periplasm] <=> Quinate [cytosol]

217. Na+/Proline-L symporter (periplasm) (PROt4pp)
   Sodium [periplasm] + L-Proline [periplasm] => Sodium [cytosol] + L-Proline [cytosol]
   Genes: BWG_RS04820

218. 3-phenylpropionate transport via proton symport, reversible (periplasm) (PPPNt2rpp)
   H+ [periplasm] + Phenylpropanoate [periplasm] <=> H+ [cytosol] + Phenylpropanoate [cytosol]
   Genes: BWG_RS12665

219. Putrescine transport via ABC system (periplasm) (PTRCabcpp), EC 3.6.3.31
   ATP [cytosol] + H2O [cytosol] + Putrescine [periplasm] => ADP [cytosol] + H+ [cytosol] + Phosphate [cytosol] + Putrescine [cytosol]
   Genes: (BWG_RS03970 and potG and BWG_RS03980 and BWG_RS03985) or (BWG_RS05395 and BWG_RS05390 and BWG_RS05385 and BWG_RS05380) or (BWG_RS07020 and BWG_RS07025 and BWG_RS07030 and BWG_RS07035)

220. Putrescine/ornithine antiporter (periplasm) (PTRCORNt7pp)
   Ornithine [cytosol] + Putrescine [periplasm] <=> Ornithine [periplasm] + Putrescine [cytosol]
   Genes: BWG_RS03105

221. Arginine/ornithine antiporter (periplasm) (ARGORNt7pp)
   L-Arginine [periplasm] + Ornithine [cytosol] <=> L-Arginine [cytosol] + Ornithine [periplasm]
   Genes: BWG_RS07860

222. Arginine/agmatine antiport (periplasm) (ARGAGMt7pp)
   Agmatine [cytosol] + L-Arginine [periplasm] <=> Agmatine [periplasm] + L-Arginine [cytosol]
   Genes: BWG_RS21200

223. L-arginine transport out via proton antiport (cytoplasm to periplasm) (ARGt3pp)
   L-Arginine [cytosol] + H+ [periplasm] => L-Arginine [periplasm] + H+ [cytosol]
   Genes: BWG_RS14645

224. L-arginine transport via ABC system (periplasm) (ARGabcpp), EC 3.6.3.21
   L-Arginine [periplasm] + ATP [cytosol] + H2O [cytosol] => ADP [cytosol] + L-Arginine [cytosol] + H+ [cytosol] + Phosphate [cytosol]
   Genes: (BWG_RS11500 and BWG_RS11485 and BWG_RS11480 and BWG_RS11490) or (BWG_RS04015 and BWG_RS04000 and artM and BWG_RS04020 and BWG_RS04010)

225. Ornithine transport via ABC system (periplasm) (ORNabcpp), EC 3.6.3.21
   ATP [cytosol] + H2O [cytosol] + Ornithine [periplasm] => ADP [cytosol] + H+ [cytosol] + Ornithine [cytosol] + Phosphate [cytosol]
   Genes: BWG_RS11500 and BWG_RS11485 and BWG_RS11480 and BWG_RS11490

226. Putrescine transport in via proton symport (PTRCt2pp)
   H+ [periplasm] + Putrescine [periplasm] => H+ [cytosol] + Putrescine [cytosol]
   Genes: BWG_RS06245 or BWG_RS03105

227. L-rhamnose transport via proton symport (periplasm) (RMNtpp)
   H+ [periplasm] + L-Rhamnose [periplasm] => H+ [cytosol] + L-Rhamnose [cytosol]
   Genes: BWG_RS19765

228. D-sorbitol transport via PEP:Pyr PTS (periplasm) (SBTptspp)
   Phosphoenolpyruvate [cytosol] + D-Sorbitol [periplasm] => Pyruvate [cytosol] + D-Sorbitol 6-phosphate [cytosol]
   Genes: BWG_RS12040 and BWG_RS12045 and srlA and BWG_RS13515 and srlE

229. Thiol:disulfide reductase (DsbG) (TDSR2)
   Fused thiol:disulfide interchange protein (reduced) [cytosol] + Periplasmic disulfide isomerase/thiol-disulphide oxidase (oxidized) [periplasm] => Fused thiol:disulfide interchange protein (oxidized) [cytosol] + Periplasmic disulfide isomerase/thiol-disulphide oxidase (reduced) [periplasm]
   Genes: BWG_RS21320 and BWG_RS02675

230. Thymidine transport in via proton symport (periplasm) (THMDt2pp_copy1)
   H+ [periplasm] + Thymidine [periplasm] => H+ [cytosol] + Thymidine [cytosol]
   Genes: BWG_RS11920 or BWG_RS14850

231. Thymidine transport in via proton symport (periplasm) (THMDt2pp_copy2)
   H+ [periplasm] + Thymidine [periplasm] <=> H+ [cytosol] + Thymidine [cytosol]
   Genes: BWG_RS11990

232. Sucrose transport via PEP:Pyr  (periplasm) (SUCptspp)
   Phosphoenolpyruvate [cytosol] + Sucrose [periplasm] => Pyruvate [cytosol] + Sucrose 6-phosphate [cytosol]
   Genes: BWG_RS12050 and BWG_RS12110 and BWG_RS12040 and BWG_RS12045

233. Thiol:disulfide reductase (DsbC) (TDSR1)
   Protein disulfide isomerase II (oxidized) [periplasm] + Fused thiol:disulfide interchange protein (reduced) [cytosol] => Protein disulfide isomerase II (reduced) [periplasm] + Fused thiol:disulfide interchange protein (oxidized) [cytosol]
   Genes: BWG_RS14500 and BWG_RS21320

234. Thiamine transport via ABC system (periplasm) (THMabcpp)
   ATP [cytosol] + H2O [cytosol] + Thiamin [periplasm] => ADP [cytosol] + H+ [cytosol] + Phosphate [cytosol] + Thiamin [cytosol]
   Genes: BWG_RS00345 and thiP and thiQ

235. Sulfoacetate transport via ABC system (periplasm) (SULFACabcpp)
   ATP [cytosol] + H2O [cytosol] + Sulfoacetate [periplasm] => ADP [cytosol] + H+ [cytosol] + Phosphate [cytosol] + Sulfoacetate [cytosol]
   Genes: BWG_RS04390 and BWG_RS04375 and ssuC

236. L-serine reversible transport via proton symport (periplasm) (SERt2rpp)
   H+ [periplasm] + L-Serine [periplasm] <=> H+ [cytosol] + L-Serine [cytosol]
   Genes: BWG_RS14000 or BWG_RS15625

237. L-serine via sodium symport (periplasm) (SERt4pp)
   Sodium [periplasm] + L-Serine [periplasm] => Sodium [cytosol] + L-Serine [cytosol]
   Genes: BWG_RS15500

238. D-tartrate transport via proton symport (3 H) (periplasm) (TARTt2_3pp)
   3 H+ [periplasm] + D-tartrate [periplasm] => 3 H+ [cytosol] + D-tartrate [cytosol]
   Genes: BWG_RS21245

239. Shikimate transport in via proton symport (periplasm) (SKMt2pp)
   H+ [periplasm] + Shikimate [periplasm] => H+ [cytosol] + Shikimate [cytosol]
   Genes: BWG_RS09810

240. Taurine transport via ABC system (periplasm) (TAURabcpp), EC 3.6.3.36
   ATP [cytosol] + H2O [cytosol] + Taurine [periplasm] => ADP [cytosol] + H+ [cytosol] + Phosphate [cytosol] + Taurine [cytosol]
   Genes: BWG_RS01415 and tauB and BWG_RS01425

241. Thymine transport out via proton antiport (periplasm) (THYMt3pp)
   H+ [periplasm] + Thymine [cytosol] => H+ [cytosol] + Thymine [periplasm]

242. Xanthine reversible transport (periplasm) (XANtpp)
   Xanthine [periplasm] <=> Xanthine [cytosol]

243. Trehalose transport via PEP:Pyr PTS (periplasm) (TREptspp), EC 2.7.1.69
   Phosphoenolpyruvate [cytosol] + Trehalose [periplasm] => Pyruvate [cytosol] + Alpha,alpha'-Trehalose 6-phosphate [cytosol]
   Genes: BWG_RS12050 and BWG_RS12040 and BWG_RS12045 and BWG_RS21850

244. L-tryptophan reversible transport via proton symport (periplasm) (TRPt2rpp)
   H+ [periplasm] + L-Tryptophan [periplasm] <=> H+ [cytosol] + L-Tryptophan [cytosol]
   Genes: BWG_RS15840 or BWG_RS18750 or BWG_RS07180 or BWG_RS00570

245. L-valine reversible transport via proton symport (periplasm) (VALt2rpp)
   H+ [periplasm] + L-Valine [periplasm] <=> H+ [cytosol] + L-Valine [cytosol]
   Genes: BWG_RS01605 or (BWG_RS13400 and BWG_RS13395)

246. L-xylulose transport in via proton symport (periplasm) (XYLUt2pp)
   H+ [periplasm] + L-Xylulose [periplasm] => H+ [cytosol] + L-Xylulose [cytosol]
   Genes: BWG_RS18035 and BWG_RS18040 and BWG_RS18045

247. Urea transport via facilitate diffusion (periplasm) (UREAtpp)
   Urea [periplasm] <=> Urea [cytosol]
   Genes: BWG_RS19865

248. L-tyrosine reversible transport via proton symport (periplasm) (TYRt2rpp)
   H+ [periplasm] + L-Tyrosine [periplasm] <=> H+ [cytosol] + L-Tyrosine [cytosol]
   Genes: BWG_RS07180 or BWG_RS09445 or BWG_RS00570 or BWG_RS02515

249. Uridine transport in via proton symport (periplasm) (URIt2pp_copy1)
   H+ [periplasm] + Uridine [periplasm] => H+ [cytosol] + Uridine [cytosol]
   Genes: BWG_RS11920 or BWG_RS14850

250. Uridine transport in via proton symport (periplasm) (URIt2pp_copy2)
   H+ [periplasm] + Uridine [periplasm] <=> H+ [cytosol] + Uridine [cytosol]
   Genes: BWG_RS11990

251. Xanthosine transport via proton symport (periplasm) (XTSNt2rpp)
   H+ [periplasm] + Xanthosine [periplasm] <=> H+ [cytosol] + Xanthosine [cytosol]
   Genes: BWG_RS11990

252. L-valine transport via ABC system (periplasm) (VALabcpp)
   ATP [cytosol] + H2O [cytosol] + L-Valine [periplasm] => ADP [cytosol] + H+ [cytosol] + Phosphate [cytosol] + L-Valine [cytosol]
   Genes: livF and BWG_RS17350 and BWG_RS17360 and BWG_RS17380 and BWG_RS17355

253. Uracil transport in via proton symport (periplasm) (URAt2pp_copy1)
   H+ [periplasm] + Uracil [periplasm] => H+ [cytosol] + Uracil [cytosol]
   Genes: BWG_RS12465

254. Uracil transport in via proton symport (periplasm) (URAt2pp_copy2)
   H+ [periplasm] + Uracil [periplasm] <=> H+ [cytosol] + Uracil [cytosol]
   Genes: BWG_RS04770

255. Xanthine transport in via proton symport (periplasm) (XANt2pp)
   H+ [periplasm] + Xanthine [periplasm] => H+ [cytosol] + Xanthine [cytosol]
   Genes: BWG_RS18435 or BWG_RS14440

256. D-xylose transport via ABC system (periplasm) (XYLabcpp)
   ATP [cytosol] + H2O [cytosol] + D-Xylose [periplasm] => ADP [cytosol] + H+ [cytosol] + Phosphate [cytosol] + D-Xylose [cytosol]
   Genes: BWG_RS17975 and BWG_RS17980 and BWG_RS17985

257. D-xylose transport in via proton symport (periplasm) (XYLt2pp)
   H+ [periplasm] + D-Xylose [periplasm] => H+ [cytosol] + D-Xylose [cytosol]
   Genes: BWG_RS20410

258. 1-deoxy-d-xyluose transport (DXYLUDtpp)
   1-deoxy-D-xylulose [periplasm] + H+ [periplasm] => 1-deoxy-D-xylulose [cytosol] + H+ [cytosol]

259. 4-hydroxy-L-threonine transport (4HTHRtrpp)
   4-Hydroxy-L-threonine [periplasm] + H+ [periplasm] <=> 4-Hydroxy-L-threonine [cytosol] + H+ [cytosol]
   Genes: BWG_RS15625

260. S-methylmethionine permease (periplasm) (MMETt2pp)
   H+ [periplasm] + S-Methyl-L-methionine [periplasm] => H+ [cytosol] + S-Methyl-L-methionine [cytosol]
   Genes: BWG_RS01340

261. Phosphatidylglycerophosphate transport via ABC system (n-C16:1, periplasm) (PGP161abcpp)
   ATP [cytosol] + H2O [cytosol] + Phosphatidylglycerophosphate (dihexadec-9-enoyl, n-C16:1) [cytosol] => ADP [cytosol] + H+ [cytosol] + Phosphatidylglycerophosphate (dihexadec-9-enoyl, n-C16:1) [periplasm] + Phosphate [cytosol]
   Genes: BWG_RS04275

262. Phosphatidylglycerophosphate transport via ABC system (n-C18:0, periplasm) (PGP180abcpp)
   ATP [cytosol] + H2O [cytosol] + Phosphatidylglycerophosphate (dioctadecanoyl, n-C18:0) [cytosol] => ADP [cytosol] + H+ [cytosol] + Phosphatidylglycerophosphate (dioctadecanoyl, n-C18:0) [periplasm] + Phosphate [cytosol]
   Genes: BWG_RS04275

263. Phosphatidylglycerophosphate transport via ABC system (n-C18:1, periplasm) (PGP181abcpp)
   ATP [cytosol] + H2O [cytosol] + Phosphatidylglycerophosphate (dioctadec-11-enoyl, n-C18:1) [cytosol] => ADP [cytosol] + H+ [cytosol] + Phosphatidylglycerophosphate (dioctadec-11-enoyl, n-C18:1) [periplasm] + Phosphate [cytosol]
   Genes: BWG_RS04275

264. Maltose transport via ABC system (periplasm) (MALTabcpp), EC 3.6.3.19
   ATP [cytosol] + H2O [cytosol] + Maltose [periplasm] => ADP [cytosol] + H+ [cytosol] + Maltose [cytosol] + Phosphate [cytosol]
   Genes: BWG_RS20770 and malF and malG and BWG_RS20780

265. 2-Acyl-sn-glycero-3-phosphoglycerol (n-C14:1) transporter via facilitated diffusion (periplasm) (2AGPG141tipp)
   2-Acyl-sn-glycero-3-phosphoglycerol (n-C14:1) [periplasm] => 2-Acyl-sn-glycero-3-phosphoglycerol (n-C14:1) [cytosol]
   Genes: BWG_RS14205

266. 2-Acyl-sn-glycero-3-phosphoglycerol (n-C16:0) transporter via facilitated diffusion (periplasm) (2AGPG160tipp)
   2-Acyl-sn-glycero-3-phosphoglycerol (n-C16:0) [periplasm] => 2-Acyl-sn-glycero-3-phosphoglycerol (n-C16:0) [cytosol]
   Genes: BWG_RS14205

267. 2-Acyl-sn-glycero-3-phosphoglycerol (n-C16:1) transporter via facilitated diffusion (periplasm) (2AGPG161tipp)
   2-Acyl-sn-glycero-3-phosphoglycerol (n-C16:1) [periplasm] => 2-Acyl-sn-glycero-3-phosphoglycerol (n-C16:1) [cytosol]
   Genes: BWG_RS14205

268. 2-Acyl-sn-glycero-3-phosphoglycerol (n-C18:0) transporter via facilitated diffusion (periplasm) (2AGPG180tipp)
   2-Acyl-sn-glycero-3-phosphoglycerol (n-C18:0) [periplasm] => 2-Acyl-sn-glycero-3-phosphoglycerol (n-C18:0) [cytosol]
   Genes: BWG_RS14205

269. 2-Acyl-sn-glycero-3-phosphoglycerol (n-C18:1) transporter via facilitated diffusion (periplasm) (2AGPG181tipp)
   2-Acyl-sn-glycero-3-phosphoglycerol (n-C18:1) [periplasm] => 2-Acyl-sn-glycero-3-phosphoglycerol (n-C18:1) [cytosol]
   Genes: BWG_RS14205

270. Phosphatidate transport via ABC system (n-C16:1, periplasm) (PA161abcpp)
   ATP [cytosol] + H2O [cytosol] + 1,2-dihexadec-9-enoyl-sn-glycerol 3-phosphate [cytosol] => ADP [cytosol] + H+ [cytosol] + 1,2-dihexadec-9-enoyl-sn-glycerol 3-phosphate [periplasm] + Phosphate [cytosol]
   Genes: BWG_RS04275

271. Phosphatidate transport via ABC system (n-C18:0, periplasm) (PA180abcpp)
   ATP [cytosol] + H2O [cytosol] + 1,2-dioctadecanoyl-sn-glycerol 3-phosphate [cytosol] => ADP [cytosol] + H+ [cytosol] + 1,2-dioctadecanoyl-sn-glycerol 3-phosphate [periplasm] + Phosphate [cytosol]
   Genes: BWG_RS04275

272. Phosphatidate transport via ABC system (n-C18:1, periplasm) (PA181abcpp)
   ATP [cytosol] + H2O [cytosol] + 1,2-dioctadec-11-enoyl-sn-glycerol 3-phosphate [cytosol] => ADP [cytosol] + H+ [cytosol] + 1,2-dioctadec-11-enoyl-sn-glycerol 3-phosphate [periplasm] + Phosphate [cytosol]
   Genes: BWG_RS04275

273. Phosphatidylethanolamine transport via ABC system (n-C14:0, periplasm) (PE140abcpp)
   ATP [cytosol] + H2O [cytosol] + Phosphatidylethanolamine (ditetradecanoyl, n-C14:0) [cytosol] => ADP [cytosol] + H+ [cytosol] + Phosphatidylethanolamine (ditetradecanoyl, n-C14:0) [periplasm] + Phosphate [cytosol]
   Genes: BWG_RS04275

274. Phosphatidylethanolamine transport via ABC system (n-C14:1, periplasm) (PE141abcpp)
   ATP [cytosol] + H2O [cytosol] + Phosphatidylethanolamine (ditetradec-7-enoyl, n-C14:1) [cytosol] => ADP [cytosol] + H+ [cytosol] + Phosphatidylethanolamine (ditetradec-7-enoyl, n-C14:1) [periplasm] + Phosphate [cytosol]
   Genes: BWG_RS04275

275. Phosphatidylethanolamine transport via ABC system (n-C16:0, periplasm) (PE160abcpp)
   ATP [cytosol] + H2O [cytosol] + Phosphatidylethanolamine (dihexadecanoyl, n-C16:0) [cytosol] => ADP [cytosol] + H+ [cytosol] + Phosphatidylethanolamine (dihexadecanoyl, n-C16:0) [periplasm] + Phosphate [cytosol]
   Genes: BWG_RS04275

276. Phosphatidylethanolamine transport via ABC system (n-C16:1, periplasm) (PE161abcpp)
   ATP [cytosol] + H2O [cytosol] + Phosphatidylethanolamine (dihexadec-9enoyl, n-C16:1) [cytosol] => ADP [cytosol] + H+ [cytosol] + Phosphatidylethanolamine (dihexadec-9enoyl, n-C16:1) [periplasm] + Phosphate [cytosol]
   Genes: BWG_RS04275

277. Phosphatidylethanolamine transport via ABC system (n-C18:0, periplasm) (PE180abcpp)
   ATP [cytosol] + H2O [cytosol] + Phosphatidylethanolamine (dioctadecanoyl, n-C18:0) [cytosol] => ADP [cytosol] + H+ [cytosol] + Phosphatidylethanolamine (dioctadecanoyl, n-C18:0) [periplasm] + Phosphate [cytosol]
   Genes: BWG_RS04275

278. Phosphatidylethanolamine transport via ABC system (n-C18:1, periplasm) (PE181abcpp)
   ATP [cytosol] + H2O [cytosol] + Phosphatidylethanolamine (dioctadec-11-enoyl, n-C18:1) [cytosol] => ADP [cytosol] + H+ [cytosol] + Phosphatidylethanolamine (dioctadec-11-enoyl, n-C18:1) [periplasm] + Phosphate [cytosol]
   Genes: BWG_RS04275

279. Phosphatidylglycerol transport via ABC system (n-C12:0, periplasm) (PG120abcpp)
   ATP [cytosol] + H2O [cytosol] + Phosphatidylglycerol (didodecanoyl, n-C12:0) [cytosol] => ADP [cytosol] + H+ [cytosol] + Phosphatidylglycerol (didodecanoyl, n-C12:0) [periplasm] + Phosphate [cytosol]
   Genes: BWG_RS04275

280. Phosphatidylglycerol transport via ABC system (n-C14:0, periplasm) (PG140abcpp)
   ATP [cytosol] + H2O [cytosol] + Phosphatidylglycerol (ditetradecanoyl, n-C14:0) [cytosol] => ADP [cytosol] + H+ [cytosol] + Phosphatidylglycerol (ditetradecanoyl, n-C14:0) [periplasm] + Phosphate [cytosol]
   Genes: BWG_RS04275

281. Phosphatidylglycerol transport via ABC system (n-C14:1, periplasm) (PG141abcpp)
   ATP [cytosol] + H2O [cytosol] + Phosphatidylglycerol (ditetradec-7-enoyl, n-C14:1) [cytosol] => ADP [cytosol] + H+ [cytosol] + Phosphatidylglycerol (ditetradec-7-enoyl, n-C14:1) [periplasm] + Phosphate [cytosol]
   Genes: BWG_RS04275

282. Phosphatidylglycerol transport via ABC system (n-C16:0, periplasm) (PG160abcpp)
   ATP [cytosol] + H2O [cytosol] + Phosphatidylglycerol (dihexadecanoyl, n-C16:0) [cytosol] => ADP [cytosol] + H+ [cytosol] + Phosphatidylglycerol (dihexadecanoyl, n-C16:0) [periplasm] + Phosphate [cytosol]
   Genes: BWG_RS04275

283. Phosphatidylglycerol transport via ABC system (n-C16:1, periplasm) (PG161abcpp)
   ATP [cytosol] + H2O [cytosol] + Phosphatidylglycerol (dihexadec-9-enoyl, n-C16:1) [cytosol] => ADP [cytosol] + H+ [cytosol] + Phosphatidylglycerol (dihexadec-9-enoyl, n-C16:1) [periplasm] + Phosphate [cytosol]
   Genes: BWG_RS04275

284. Phosphatidylglycerol transport via ABC system (n-C18:0, periplasm) (PG180abcpp)
   ATP [cytosol] + H2O [cytosol] + Phosphatidylglycerol (dioctadecanoyl, n-C18:0) [cytosol] => ADP [cytosol] + H+ [cytosol] + Phosphatidylglycerol (dioctadecanoyl, n-C18:0) [periplasm] + Phosphate [cytosol]
   Genes: BWG_RS04275

285. Phosphatidylglycerol transport via ABC system (n-C18:1, periplasm) (PG181abcpp)
   ATP [cytosol] + H2O [cytosol] + Phosphatidylglycerol (dioctadec-11-enoyl, n-C18:1) [cytosol] => ADP [cytosol] + H+ [cytosol] + Phosphatidylglycerol (dioctadec-11-enoyl, n-C18:1) [periplasm] + Phosphate [cytosol]
   Genes: BWG_RS04275

286. Phosphatidylglycerophosphate transport via ABC system (n-C12:0, periplasm) (PGP120abcpp)
   ATP [cytosol] + H2O [cytosol] + Phosphatidylglycerophosphate (didodecanoyl, n-C12:0) [cytosol] => ADP [cytosol] + H+ [cytosol] + Phosphatidylglycerophosphate (didodecanoyl, n-C12:0) [periplasm] + Phosphate [cytosol]
   Genes: BWG_RS04275

287. Phosphatidylglycerophosphate transport via ABC system (n-C14:0, periplasm) (PGP140abcpp)
   ATP [cytosol] + H2O [cytosol] + Phosphatidylglycerophosphate (ditetradecanoyl, n-C14:0) [cytosol] => ADP [cytosol] + H+ [cytosol] + Phosphatidylglycerophosphate (ditetradecanoyl, n-C14:0) [periplasm] + Phosphate [cytosol]
   Genes: BWG_RS04275

288. Phosphatidylglycerophosphate transport via ABC system (n-C14:1, periplasm) (PGP141abcpp)
   ATP [cytosol] + H2O [cytosol] + Phosphatidylglycerophosphate (ditetradec-7-enoyl, n-C14:1) [cytosol] => ADP [cytosol] + H+ [cytosol] + Phosphatidylglycerophosphate (ditetradec-7-enoyl, n-C14:1) [periplasm] + Phosphate [cytosol]
   Genes: BWG_RS04275

289. Phosphatidylglycerophosphate transport via ABC system (n-C16:0, periplasm) (PGP160abcpp)
   ATP [cytosol] + H2O [cytosol] + Phosphatidylglycerophosphate (dihexadecanoyl, n-C16:0) [cytosol] => ADP [cytosol] + H+ [cytosol] + Phosphatidylglycerophosphate (dihexadecanoyl, n-C16:0) [periplasm] + Phosphate [cytosol]
   Genes: BWG_RS04275

290. D-ribose transport via ABC system (periplasm) (RIBabcpp), EC 3.6.3.17
   ATP [cytosol] + H2O [cytosol] + D-Ribose [periplasm] => ADP [cytosol] + H+ [cytosol] + Phosphate [cytosol] + D-Ribose [cytosol]
   Genes: (BWG_RS21805 and BWG_RS21790 and BWG_RS21795 and BWG_RS21800) or (BWG_RS18950 and BWG_RS18960 and BWG_RS18955 and BWG_RS18945) or (BWG_RS21060 and BWG_RS21065 and BWG_RS21055)

291. L-arabinose transport via ABC system (periplasm) (ARBabcpp), EC 3.6.3.17
   L-Arabinose [periplasm] + ATP [cytosol] + H2O [cytosol] => ADP [cytosol] + L-Arabinose [cytosol] + H+ [cytosol] + Phosphate [cytosol]
   Genes: BWG_RS09410 and araG and BWG_RS09400

292. L-arabinose transport via proton symport (periplasm) (ARBt2rpp)
   L-Arabinose [periplasm] + H+ [periplasm] <=> L-Arabinose [cytosol] + H+ [cytosol]
   Genes: BWG_RS14235

293. L-arabinose transport via proton antiport (periplasm) (ARBt3ipp)
   L-Arabinose [cytosol] + H+ [periplasm] => L-Arabinose [periplasm] + H+ [cytosol]
   Genes: BWG_RS07470

294. Citrate transport out via proton antiport (periplasm) (CITt3pp)
   Citrate [cytosol] + H+ [periplasm] => Citrate [periplasm] + H+ [cytosol]

295. Citrate transport via succinate antiport (periplasm) (CITt7pp)
   Citrate [periplasm] + Succinate [cytosol] => Citrate [cytosol] + Succinate [periplasm]
   Genes: BWG_RS02715

296. Succinate transport via proton symport (2 H) (periplasm) (SUCCt2_2pp)
   2 H+ [periplasm] + Succinate [periplasm] => 2 H+ [cytosol] + Succinate [cytosol]
   Genes: BWG_RS17755

297. Succinate transport out via proton antiport (periplasm) (SUCCt3pp)
   H+ [periplasm] + Succinate [cytosol] => H+ [cytosol] + Succinate [periplasm]

298. Succintate transport via proton symport (3 H) (periplasm) (SUCCt2_3pp)
   3 H+ [periplasm] + Succinate [periplasm] => 3 H+ [cytosol] + Succinate [cytosol]
   Genes: BWG_RS21245 or BWG_RS21330

299. Succinate:D-tartrate antiporter (periplasm) (SUCTARTtpp)
   Succinate [cytosol] + D-tartrate [periplasm] => Succinate [periplasm] + D-tartrate [cytosol]
   Genes: BWG_RS21245 Closed in the default model.

300. Tartrate/succinate antiporter (periplasm) (TARTRt7pp)
   Succinate [cytosol] + L-tartrate [periplasm] <=> Succinate [periplasm] + L-tartrate [cytosol]
   Genes: BWG_RS15365

301. Succinate:aspartate antiporter (periplasm) (SUCASPtpp)
   L-Aspartate [periplasm] + Succinate [cytosol] => L-Aspartate [cytosol] + Succinate [periplasm]
   Genes: BWG_RS21330 or BWG_RS21245 or BWG_RS02760 Closed in the default model.

302. Succinate:fumarate antiporter (periplasm) (SUCFUMtpp)
   Fumarate [periplasm] + Succinate [cytosol] => Fumarate [cytosol] + Succinate [periplasm]
   Genes: BWG_RS21245 or BWG_RS02760 or BWG_RS21330 Closed in the default model.

303. Succinate:malate antiporter (periplasm) (SUCMALtpp)
   L-Malate [periplasm] + Succinate [cytosol] => L-Malate [cytosol] + Succinate [periplasm]
   Genes: BWG_RS21330 or BWG_RS21245 or BWG_RS02760 Closed in the default model.

304. L-malate transport out via proton antiport (periplasm) (MALt3pp)
   H+ [periplasm] + L-Malate [cytosol] => H+ [cytosol] + L-Malate [periplasm]

305. Malate transport via proton symport (2 H) (periplasm) (MALt2_2pp)
   2 H+ [periplasm] + L-Malate [periplasm] => 2 H+ [cytosol] + L-Malate [cytosol]
   Genes: BWG_RS17755

306. Malate transport via proton symport (3 H) (periplasm) (MALt2_3pp)
   3 H+ [periplasm] + L-Malate [periplasm] => 3 H+ [cytosol] + L-Malate [cytosol]
   Genes: BWG_RS21245 or BWG_RS21330

307. Lysine/Cadaverine antiporter (periplasm) (CADVtpp)
   1,5-Diaminopentane [cytosol] + H+ [periplasm] + L-Lysine [periplasm] => 1,5-Diaminopentane [periplasm] + H+ [cytosol] + L-Lysine [cytosol]
   Genes: cadB

308. L-lysine transport out via proton antiport (cytoplasm to periplasm) (LYSt3pp)
   H+ [periplasm] + L-Lysine [cytosol] => H+ [cytosol] + L-Lysine [periplasm]
   Genes: BWG_RS14645

309. L-lysine transport via ABC system (periplasm) (LYSabcpp), EC 3.6.3.21
   ATP [cytosol] + H2O [cytosol] + L-Lysine [periplasm] => ADP [cytosol] + H+ [cytosol] + L-Lysine [cytosol] + Phosphate [cytosol]
   Genes: BWG_RS11500 and BWG_RS11485 and BWG_RS11480 and BWG_RS11490

310. L-lysine transport in via proton symport (periplasm) (LYSt2pp)
   H+ [periplasm] + L-Lysine [periplasm] => H+ [cytosol] + L-Lysine [cytosol]
   Genes: BWG_RS10720

311. L-cysteine uptake via ABC system (periplasm) (CYSabcpp), EC 3.6.3.21
   ATP [cytosol] + L-Cysteine [periplasm] + H2O [cytosol] => ADP [cytosol] + L-Cysteine [cytosol] + H+ [cytosol] + Phosphate [cytosol]

312. L-cysteine export via facilitated transport (CYStpp)
   L-Cysteine [cytosol] => L-Cysteine [periplasm]
   Genes: BWG_RS12900 or BWG_RS07495

313. L-cysteine export via ABC system (cytoplasm to periplasm) (CYSabc2pp), EC 3.6.3.21
   ATP [cytosol] + L-Cysteine [cytosol] + H2O [cytosol] => ADP [cytosol] + L-Cysteine [periplasm] + H+ [cytosol] + Phosphate [cytosol]
   Genes: BWG_RS04135 and BWG_RS04140

314. D-carnitine outward transport (H+ antiport) (CRNDt2rpp)
   D-Carnitine [periplasm] + H+ [periplasm] <=> D-Carnitine [cytosol] + H+ [cytosol]
   Genes: BWG_RS21175

315. L-carnitine/D-carnitine antiporter (periplasm) (CRNt8pp)
   D-Carnitine [cytosol] + L-Carnitine [periplasm] => D-Carnitine [periplasm] + L-Carnitine [cytosol]
   Genes: BWG_RS00210

316. D-carnitine transport via ABC system (periplasm) (CRNDabcpp)
   ATP [cytosol] + D-Carnitine [periplasm] + H2O [cytosol] => ADP [cytosol] + D-Carnitine [cytosol] + H+ [cytosol] + Phosphate [cytosol]
   Genes: BWG_RS13375 and BWG_RS13380 and BWG_RS13385

317. Formate transport via diffusion (cytoplasm to periplasm) (FORtppi)
   Formate [cytosol] => Formate [periplasm]
   Genes: BWG_RS04225 or BWG_RS12440

318. Formate transport via proton symport (uptake only, periplasm) (FORt2pp)
   Formate [periplasm] + H+ [periplasm] => Formate [cytosol] + H+ [cytosol]
   Genes: BWG_RS04225 or BWG_RS12440

319. Glutathione export via ABC system (cytoplasm to periplasm) (GTHRDabc2pp)
   ATP [cytosol] + Reduced glutathione [cytosol] + H2O [cytosol] => ADP [cytosol] + Reduced glutathione [periplasm] + H+ [cytosol] + Phosphate [cytosol]
   Genes: BWG_RS04135 and BWG_RS04140

320. Reduced glutathione via ABC system (periplasm) (GTHRDabcpp)
   ATP [cytosol] + Reduced glutathione [periplasm] + H2O [cytosol] => ADP [cytosol] + Reduced glutathione [cytosol] + H+ [cytosol] + Phosphate [cytosol]
   Genes: BWG_RS03840 and BWG_RS03845 and BWG_RS03850 and BWG_RS03855

321. Lactose transport via proton aniport (periplasm) (LCTSt3ipp)
   H+ [periplasm] + Lactose [cytosol] => H+ [cytosol] + Lactose [periplasm]
   Genes: BWG_RS18465 or BWG_RS00360 or BWG_RS07470

322. Lactose transport via proton symport (periplasm) (LCTStpp)
   H+ [periplasm] + Lactose [periplasm] <=> H+ [cytosol] + Lactose [cytosol]
   Genes: lacY

323. Melibiose transport in via antiport (periplasm) (MELIBt3ipp)
   H+ [periplasm] + Melibiose [cytosol] => H+ [cytosol] + Melibiose [periplasm]
   Genes: BWG_RS07470

324. Melibiose transport in via symport (periplasm) (MELIBt2pp)
   H+ [periplasm] + Melibiose [periplasm] => H+ [cytosol] + Melibiose [cytosol]
   Genes: BWG_RS21230

325. Spermidine transport via ABC system (periplasm) (SPMDabcpp), EC 3.6.3.31
   ATP [cytosol] + H2O [cytosol] + Spermidine [periplasm] => ADP [cytosol] + H+ [cytosol] + Phosphate [cytosol] + Spermidine [cytosol]
   Genes: (BWG_RS05395 and BWG_RS05390 and BWG_RS05385 and BWG_RS05380) or (BWG_RS07020 and BWG_RS07025 and BWG_RS07030 and BWG_RS07035)

326. Spermidine transport out via proton antiport (periplasm) (SPMDt3pp)
   H+ [periplasm] + Spermidine [cytosol] => H+ [cytosol] + Spermidine [periplasm]
   Genes: BWG_RS07830 and BWG_RS07835

327. L-threonine transport via ABC system (periplasm) (THRabcpp)
   ATP [cytosol] + H2O [cytosol] + L-Threonine [periplasm] => ADP [cytosol] + H+ [cytosol] + Phosphate [cytosol] + L-Threonine [cytosol]
   Genes: livF and BWG_RS17350 and BWG_RS17360 and BWG_RS17380 and BWG_RS17355

328. L-threonine reversible transport via proton symport (periplasm) (THRt2rpp)
   H+ [periplasm] + L-Threonine [periplasm] <=> H+ [cytosol] + L-Threonine [cytosol]
   Genes: BWG_RS15625

329. L-threonine efflux transport via proton antiport (periplasm) (THRt2pp)
   H+ [periplasm] + L-Threonine [cytosol] => H+ [cytosol] + L-Threonine [periplasm]
   Genes: BWG_RS03760 or BWG_RS19330

330. L-threonine  via sodium symport (periplasm) (THRt4pp)
   Sodium [periplasm] + L-Threonine [periplasm] => Sodium [cytosol] + L-Threonine [cytosol]
   Genes: BWG_RS15500

331. D-arabinose transport via ABC system (periplasm) (DARBabcpp)
   D Arabinose [periplasm] + ATP [cytosol] + H2O [cytosol] => ADP [cytosol] + D Arabinose [cytosol] + H+ [cytosol] + Phosphate [cytosol]
   Genes: BWG_RS09410 and araG and BWG_RS09400

332. D-arabinose transport via proton symport (periplasm) (DARBt2rpp)
   D Arabinose [periplasm] + H+ [periplasm] <=> D Arabinose [cytosol] + H+ [cytosol]
   Genes: BWG_RS14235

333. D-arabinose transport via proton antiport (periplasm) (DARBt3ipp)
   D Arabinose [cytosol] + H+ [periplasm] => D Arabinose [periplasm] + H+ [cytosol]
   Genes: BWG_RS07470